IKBKE-AS1 (Homo sapiens): relations recorded in Comparative Toxicogenomics Database

IKBKE-AS1 is affected by S-(1,2-dichlorovinyl)-L-cysteine [PMID 35811015]; lipopolysaccharide [PMID 35811015].